Pyroptosis signaling pathway
Relationship between programmed cell death and targeted therapy for thyroid cancer in patients with a poor prognosis: an update. Yuejia Zhao, et al. Discov Oncol. 2025 Dec;16(NA). PMC11790539, F2

The pyroptosis signaling pathway. Apatinib induces pyroptosis in thyroid cancer cells through the caspase-1–gasdermin (GSDM) D and caspase-3–GSDME axes. Additionally, apatinib also triggers autophagy and apoptosis by inhibiting the PI3K/Akt/mTOR signaling pathway

Automatic matches of the figure's words to Homo sapiens gene names (unchecked): GSDMD, GSDME, MTOR
